MNXR175070: xenobiotic-transporting ATPase

Reaction: H(+) (MNXM1) [side 1] + L-oleandrosyl-oleandolide (MNXM3636) [side 2] + ADP (MNXM40333) [side 1] + phosphate (MNXM9) [side 1] = L-oleandrosyl-oleandolide (MNXM3636) [side 1] + ATP (MNXM3) [side 1] + H2O (WATER) [side 1]
Mass and charge balanced. Transport between compartments.
Compounds:
- H(+) (MNXM1; mnx:PROTON), H, charge 1, SMILES [H+]
- L-oleandrosyl-oleandolide (MNXM3636; chebi:29613), C27H46O10, charge 0, SMILES CO[C@H]1C[C@H](O[C@H]2[C@H](C)[C@@H](O)[C@@H](C)C[C@@]3(CO3)C(=O)[C@H](C)[C@@H](O)[C@@H](C)[C@@H](C)OC(=O)[C@@H]2C)O[C@@H](C)[C@@H]1O
- ADP (MNXM40333; chebi:456216), C10H12N5O10P2, charge -3, SMILES NC1=NC=NC2=C1N=CN2[C@@H]1O[C@H](COP(=O)([O-])OP(=O)([O-])[O-])[C@@H](O)[C@H]1O
- phosphate (MNXM9; chebi:43474), HO4P, charge -2, SMILES [H]OP(=O)([O-])[O-]
- ATP (MNXM3; chebi:30616), C10H12N5O13P3, charge -4, SMILES NC1=NC=NC2=C1N=CN2[C@@H]1O[C@H](COP(=O)([O-])OP(=O)([O-])OP(=O)([O-])[O-])[C@@H](O)[C@H]1O
- H2O (WATER; mnx:WATER), H2O, charge 0, SMILES [H]O[H]
EC numbers: 3.6.3.44 (Transferred entry: 7.6.2.2)

The same reaction in each source database:
- ModelSEED rxn18767 (xenobiotic-transporting ATPase; 3.6.3.44-RXN.ce.metaexp.CPD-13825_CPD-13825; ATP phosphohydrolase (steroid-exporting); ATP phosphohydrolase (xenobiotic-exporting); MDR protein; P-glycoprotein; PDR protein; multidrug-resistance protein; pleiotropic-drug-resistance protein; steroid-transporting ATPase): H2O [inside] + ATP [inside] + L-Oleandrosyl-oleandolide [inside] = ADP [inside] + Phosphate [inside] + H+ [inside] + L-Oleandrosyl-oleandolide [outside]
